A biosynthetic gene cluster
Organism: Aspergillus fumigatus (NCBI taxon 746128)
Biosynthetic class: other ('Alkaloid')
Locus: MT424561.1, positions 1-17000
Annotation: completeness unknown, quality questionable, entry retired (Missing gene annotations).

References: PMID 32640519, doi:10.3390/md18070352

This cluster makes helvolic acid (MIBiG BGC0002600).

Compounds
- helvolic acid: SMILES C[C@H]1[C@@H]2C(=O)[C@H]([C@]3([C@H]([C@]2(C=CC1=O)C)CC[C@@]\4([C@@]3(C[C@@H](/C4=C(/CC=C(C)C)\C(=O)O)OC(=O)C)C)C)C)OC(=O)C; database ids npatlas:NPA007805